Organism: Homo sapiens

Regulation collected from pathway and interaction resources:
- CDX2 (Homeobox protein CDX-2) induces transcription of [this gene product] [ExTRI, NTNU.Curated; PMID 20425755]
- CREB1 (Cyclic AMP-responsive element-binding protein 1) induces transcription of [this gene product] [ExTRI, NTNU.Curated; PMID 20425755]
- HNF1A (Hepatocyte nuclear factor 1-alpha) induces transcription of [this gene product] [ExTRI, NTNU.Curated; PMID 20425755]
- ZNF804A (Zinc finger protein 804A) represses transcription of [this gene product] [SIGNOR; PMID 23434502]

Intercellular roles and location: intracellular, plasma membrane, receptor, transmembrane, transmembrane predicted

Target: MGAM
Identifier: O43451
Protein name: Maltase-glucoamylase